Regulon: IolR regulon
Organism: Thermoanaerobacter ethanolicus X514
Source: RegPrecise 3
Regulator type: Transcription factor
Regulation mode: repressor
Size: 7 genes in 1 operons
Method: comparative genomics reconstruction; positions are relative to the first gene's start codon
Biological process: Inositol utilization
Regulator family: LacI
Regulator locus tag: Teth514_1072
Regulog: IolR - Thermoanaerobacterales

Regulated operons:
- iolR-iolG2-iolG1-iolE-iolI-iolT-gyaR. Site: CTATGGGAGTGCTTAAATAC at -118 (score 4.7). Genes: iolR (Teth514_1072): Predicted inositol utilization transcriptional regulator IolR, LacI family; iolG2 (Teth514_1073): Myo-inositol 2-dehydrogenase 1 (EC 1.1.1.18); iolG1 (Teth514_1074): Myo-inositol 2-dehydrogenase (EC 1.1.1.18); iolE (Teth514_1075): Inosose dehydratase (EC 4.2.1.44); iolI (Teth514_1076): Inosose isomerase (EC 5.3.99.-); iolT (Teth514_1077): Putative myo-inositol transporter; gyaR (Teth514_1078): Putative glyoxylate reductase (EC 1.1.1.26).
